Relations of Homo sapiens MACF1 in PhosphoSitePlus, through Pathway Commons

MACF1 has its phosphorylation controlled by CDK2 [PMID 18847512, 21712546, 23749302, 24719451, 25159151, 27251275]; GSK3B [PMID 18669648, 19690332, 21295697, 21712546, 21983960, 22617229 and 9 more].